Data on one enzyme class from the literature (BRENDA)
Reaction: cyclohexanone + acceptor = cyclohex-2-enone + reduced acceptor

Dangel, W.; Tschech, A.; Fuchs, G. Enzyme reactions involved in anaerobic cyclohexanol metabolism by a denitrifying Pseudomonas species (1989), Arch. Microbiol., 152, 273-279.
Organisms: Pseudomonas sp.
Natural substrates and products: Cyclohexanone + acceptor -> ? (the enzyme is involved in anaerobic degradation of cyclohexanol)
Substrates and products: cyclohex-2-enone + 2,6-dichlorophenol indophenol -> phenol + reduced 2,6-dichlorophenol indophenol (about 30% of the activity with cyclohexanone); cyclohexanone + 2,6-dichlorophenol indophenol -> cyclohex-2-enone + reduced 2,6-dichlorophenol indophenol (no activity as acceptor: NAD+, NADP+, methylene blue)
Inhibitors (-): 2-cyclohexenone
Specific activity: 0.7 µmol/min/mg
Source tissue: culture condition:cyclohexanol-grown cell (anaerobically or aerobically)
pH optimum: 9.6

Enzyme: EC 1.3.99.14: cyclohexanone dehydrogenase.
Class: Oxidoreductases > Acting on the CH-CH group of donors > With unknown physiological acceptors
Synonyms: Dehydrogenase, cyclohexanone
Dangel 1989, Protein: denitrifying species